Pathway figure: p62/SQSTM1 acts either as a pro-oncogene or as a tumor suppressor protein
Paper: When autophagy meets cancer through p62/SQSTM1. Alexandre Puissant, et al. Am J Cancer Res. 2012;2(4):397-413. PMC3410580, F6
Candidate Homo sapiens genes, from OCR of the figure and alias matching: MTOR, TRAF6, CYLD, APC, CTNNB1

Caption: p62/SQSTM1 acts either as a pro-oncogene or as a tumor suppressor protein. Based on the presence of multiple interacting domains in p62/SQSTM1, this protein is able to positively modulate either the NFκB pathway by binding to the IKK activator TRAF6 or the mTOR pathway by interacting with Raptor. The interaction of p62 with Raptor and, subsequently, mTORC1 involves the localization of mTORC1 to the lysosomal membrane to promote Rag GTPase-mediated mTOR activation. During tumor development, this intricate link between p62 and the NFκB and mTOR pathways appears to be indispensable because the knockdown of p62 reduces the tumorigenicity related to hyperactivation. In contrast to its pro-oncogenic activity, p62 can also exert tumor a suppressive activity by promoting inactivation of the Wnt pathway via an autophagic process. Indeed, the Dsh protein that relays the signal of the activated Wnt pathway is ubiquitinated during starvation and associates with p62 before its degradation by the autophagic machinery. In this particular context, p62 acts as a tumor suppressive autophagic adaptor.
